RUNX2 (Homo sapiens): relations recorded in PhosphoSitePlus

RUNX2 has its phosphorylation controlled by AKT1 [PMID 12231506, 19264160, 19801668, 21965325, 22617229, 23312004 and 9 more]; CDK1 [PMID 12231506, 16407259, 16613857, 17171635, 19351720, 21913213 and 2 more]; CDK4 [PMID 12231506, 16407259, 16613857, 17171635, 19351720, 21913213 and 2 more]; MAPK3 [PMID 12231506, 19264160, 19801668, 21965325, 22617229, 23312004 and 13 more]; MAPK8 [PMID 12231506, 16443755, 22247071, 29988028]; PRKAA1 [PMID 12231506, 16443755, 22247071, 29988028].
RUNX2 has its state changed by MAPK3 [PMID 12110689, 12231506, 19264160, 19801668, 21965325, 22617229 and 14 more].